Deposition of Energy leads to Occurrence of Cataracts (part 1 of 2)
Key event relationship 2815, AOP-Wiki
Upstream event: Deposition of Energy
Downstream event: Occurrence of Cataracts

Taxa (evidence): human (high), mouse (high), rat (high), rhesus monkeys (moderate), rabbit (moderate), guinea pig (moderate)
Life stages: All life stages (high)
Sex: Female (high), Male (high)

Part of:
- Deposition of energy leading to occurrence of cataracts (AOP 478)

Description:
Energy can be deposited onto biomolecules stochastically from various forms of radiation (both ionizing and non-ionizing). As radiation passes through an organism, it loses energy; in the process it can potentially cause direct and indirect molecular-level damage. The extent of damage occurs at various levels depending on ionization and non-ionization events (excitation of molecules). The resulting particle-radiation interactions produce a cascade of negative biological consequences, if this occurs in the lens of the eye, it can lead to the formation of lens opacification, leading to the formation of cataracts. This multistep process is initiated by the deposition of radiation energy onto the DNA molecules or crystallin proteins within lens cells. As a result, DNA damage is incurred, frequently as double-strand breaks of the DNA helix. Inadequate repair of DNA damage can lead to mutations and chromosomal aberrations. Accumulation of such genetic damage in critical genes involved in cell-cycle checkpoints can promote uncontrolled cellular proliferation (Hamada 2017; Hamada et al., 2020). An abnormally high rate of cell proliferation ultimately disrupts normal lens development, which is dependent on precise spatiotemporal regulation to maintain lens transparency. The lens is a closed system and has a limited turnover of macromolecule components (Uwineza et al., 2019), therefore the buildup of damaged components, including lens crystallin proteins, contributes to opacification of the lens known as cataracts. Cataracts are a progressive condition in which the lens of the eye develops opacities and becomes cloudy, resulting in blurred vision as well as glare and haloes around lights (National Eye Institute, 2022). For this AOP, a cataract is defined when over 5% of the lens is opacified.

Evidence collection:
The strategy for collating the evidence to support the relationship is described in Kozbenko et al 2022. Briefly, a scoping review methodology was used to prioritize studies based on a population, exposure, outcome, endpoint statement.

Weight of evidence:
Overall Weight of Evidence: High

Biological plausibility:
There is strong biological plausibility for the association between direct deposition of energy by ionizing radiation and cataract incidence. It is a well established relationship that has been described by many reviews and research articles (Ainsbury et al., 2021; NCRP, 2016; Hamada and Sato, 2016; Uwineza et al., 2019; Kleiman, 2012; Shore et al., 2010; ICRP, 2012; Little et al., 2021).
Cataracts are an eye condition in which the clear lens of the eye becomes opaque, resulting in reduced vision. Although cataracts are typically associated with aging, exposure of the lens to ionizing radiation is a known risk factor for the acceleration/induction of opacification within human lenses (Ainsbury et al., 2021; Dauer 2018). The majority of evidence supporting radiation-induced cataracts is drawn from primary research using experimental animals that have been exposed to varying qualities of radiation and from epidemiological investigations of health care professionals, flight personnel, astronauts, the Chernobyl cleanup workers, and atomic bomb survivors (NCRP, 2016; Bouffler et al., 2012; Hamada 2017; ICRP, 2012; Hamada & Sato, 2016).
Ionizing radiation can be in the form of high energy particles (such as alpha particles, beta particles or heavy ions) or high energy waves (such as γ-rays or X-rays). Due to a thin layering of tissue covering the lens, radiation particles can reach sensitive areas in the lens and target cellular components that are biologically active (Ainsbury et al., 2021; Hamada, 2017). Primary targets of radiation in the lens are DNA molecules, crystallin proteins, and lens epithelial cells (LECs) in the germinative zone (Hamada et al., 2014; Ainsbury et al., 2016; ICRP, 2012). Crystallin proteins comprise 90% of the total protein content in lens fiber cells (Moreau and King, 2012), which form the bulk of the eye lens, making them a frequent target of radiation energy. Lens tissue is normally kept in a relatively low oxygen environment; hence it is prone to oxidative stress (Truscott, 2005). Radiation exposure can induce oxidative stress through interaction with surrounding molecules, such as water, to generate reactive oxygen species. Such reactive molecules distribute throughout the lens to initiate early destructive molecular events (Blakely et al., 2012). As well, deposition of energy can directly upregulate enzymes involved in reactive oxygen and nitrogen species (RONS) production (de Jager, Cockrell and Du Plessis, 2017).
Cataracts can result from two main mechanisms: an abnormal increase in LEC proliferation, and changes in crystallin protein conformation. The uncontrolled cell proliferation is possibly the consequence of overwhelming genetic and chromosomal instability incurred in critical genes that regulate cell cycle checkpoints (Uwineza et al., 2019; Hamada et al., 2020). Radiation-stimulated LEC proliferation has been reported in in vitro human lens cells (Bahia et al., 2018.), in vitro animal lens cells (von Sallmann, 1951) and in vivo experimental animals (Worgul et al., 1986; Richards, 1966; Markiewicz et al., 2015; Riley et al., 1989; Ramsell and Berry, 1966; Barnard et al., 2022). When the rate of division in mitotically-active LECs becomes too high, they become incapable of differentiating into typical elongated, organelle-free lens fiber cells (Wride 2011; Ainsbury et al., 2016). When there are changes in the structural properties of the highly soluble lens crystallin proteins, they denature and become insoluble, and thus tend to aggregate (Uwineza et al., 2019; Moreau and King, 2012). Radiation-stimulated lens crystallin protein alterations have been reported by many authors (Abdelkawi, 2012; Bahia et al., 2018; Kim et al., 2015; Shang et al., 1994). Both of these mechanisms produce opaqueness in the lens, reducing the ability of the lens to focus light onto the retina and produce sharp vision.
The literature contains large amounts of epidemiological data, focused primarily on atomic bomb survivors, cancer survivors, and radiation workers. The overall consensus is that cataract risk increases with radiation dose as a stochastic effect, as measured based on various forms of cataracts, cataract surgery, or general opacities (Hall et al. 1999; Neriishi et al. 2012; Chodick et al. 2016; Su et al. 2020; Yamada et al. 2004; Jacobson, 2005).

Empirical evidence:
Dose Concordance
There is strong evidence in the literature to support a dose-response for the development of cataracts following the deposition of energy. Several studies by NASA and others have investigated the exposure of flight personnel and astronauts to cosmic radiation and cataract development. Chylack et al. (2009) found that there was an exponential radiation dose-response in cataract prevalence in astronauts following their space travels. The prevalence of cataracts was more than twice as high in astronauts exposed to higher doses of ionizing and UV radiation than those exposed to relatively lower doses (Chylack et al., 2009; Chylack et al., 2012). The development of cataracts can be observed from space radiation doses as low as 8 mSv (Cucinotta et al., 2001). Commercial pilots with career radiation doses up to 21 mSv were also at risk of developing cataracts (Rafnsson et al., 2005), although the risk was not as high as that typically seen in astronauts (Jones et al., 2007).
There was an exponential dose-response in prevalence of cataract development in individuals following the exposure to radiation released from the atomic bomb dropped on Hiroshima (Minamoto et al., 2004; Nakashima et al., 2006; Otake and Schull, 1990). The odds ratio remained ~1 when exposed to 1 Sv of radiation, but the odds ratio increased to 4 when exposed to up to 4 Sv (Minamoto et al., 2004; Nakashima et al., 2006). Cataract development can be detected as low as 0.01 Gy in 1% of individuals (Otake and Schull, 1990). Exposed at a higher dose of 2 Gy, the prevalence increased to ~7%, but this prevalence further increased to 42% when exposed to 6 Gy (Otake and Schull 1990; Nefzger et al., 1969; Choshi et al., 1983). Individuals exposed to nuclear radiation at Chernobyl in the Worgul et al. (2007) study showed a similar result where <600 mGy exposure resulted in an odds ratio of ~1 and increased to ~1.7 when the exposure increased to 1 Gy. It has been reported there is a significantly increased risk of cataracts below 100 mGy (but not below 50 mGy) in occupational technologists exposed to radiation (Little et al., 2018; Little et al., 2020). Patients with head and neck cancer showed a rise in the percentage of lens opacity three and six months following radiotherapy (Arefpour et al., 2021).
Several animal studies have investigated the low dose effect of high energy particles on cataract development. These particles include fast neutrons, 56Fe, 40Ar, 20Ne, 12C, protons and 4He. There was a linear dose-response in cataract prevalence resulting from exposure to the following radiation: 0.5-4 Gy 4He and 0.03-0.5 Gy 12C (Fedorenko et al., 1995), and 0.01-0.3 Gy fast neutrons (Bateman et al., 1963). The rate of cataract formation increased linearly with dose when exposed to 56Fe (Brenner et al., 1993; Worgul et al., 1993). Cataract severity plateaus after 0.6 Gy X-rays, but not after exposure to the same dose of 40Ar, 20Ne or 12C (Cox et al., 1983; Ainsworth et al., 1981). Within each of the studies, dose-responses were more profound when observed at later, rather than earlier, post-irradiation time points. The dose-response for cataract development also depends on the type of radiation and its energy level or linear energy transfer (LET). When exposed to the same dose ranges, 40Ar (LET of 100 keV/μm) resulted in more severe cataract formations compared to that of radiation with lower LET, such as 20Ne (LET of 30 keV/μm) and 12C (LET of 10 keV/μm) (Cox et al., 1983; Ainsworth et al., 1981). When examined 40 weeks post-irradiation, lenses exposed to a range of 1-4 Gy of 645 MeV protons showed an apparent linear dose-response, compared the dose-response to 9 GeV protons over the same dose range that was linear until 2 Gy and then reached a plateau (Fedorenko et al., 1995). Additionally, it was observed that cataracts were more prevalent in lenses exposed to 9 GeV protons than in lenses exposed to 645 MeV protons. In another study, various mouse species exposed to 6060Co γ- irradiation atmultiple doses (0.5, 1 and 2 Gy) using two dose rates (0.063 and 0.3 Gy min-1) revealed that the average lens density rose was elevated with dose and dose rate when Ercc2 and Ptch1 mutations were present (McCarron et al., 2022).
Time-Concordance
High support exists for a time-response relationship between the deposition of energy and cataracts. There is an exponential time-response in cataract development to space radiation exposure. The shape of the exponential time-response curve was greatly influenced by radiation dose. Astronauts exposed to <8 mSv had a similarly shaped time-response curve for cataract prevalence, although at a lower prevalence level, compared to astronauts exposed to >8 mSv (Cucinotta et al., 2001). Large opacifications were not detected in the astronauts exposed to <8 mSv until 25 years after their first space travel. This observation greatly differs from astronauts exposed to >8 mSv, where opacification was detected in <5 years.
Epidemiological studies in humans investigating the time-response of cataract development from low doses of high energy particles is limited. High doses of high energy particles are used commonly in radiation therapy for uveal melanoma patients. Gragoudas et al. (1995), Meecham et al. (1994), and Char et al. (1998) showed that there was an increase cataract prevalence with time after exposure to radiation used in therapies. The change in cataract prevalence over time was greatly influenced by radiation dose and percent of the lens exposed. Thirty-six months after proton beam therapy with doses up to 70 cobalt Gy-equivalents (GyE), cataract prevalence ranged from 20~75%, depending on the risk group (based on the dose that the lens received and tumor height) (Gragoudas et al., 1995). Twelve years after helium ion therapy using a dose range of 48 to 80 GyE, cataracts were found in 20~100 % of those treated, depending on the proportional area of the lens that was irradiated (Meecham et al., 1994). In a similar helium ion therapy, Char et al. (1998) found that 20~90% of patients developed cataracts ten years after treatments using a dose range of 50~80 GyE. Reports from radiotherapy patients and cancer survivors also serve as evidence for radiation induced cataracts. In a study by Chodick et al. (2016) 3.5% of subjects experienceds a case of cataracts during the first 5 years after cancer diagnosis, with prevalence increasing as the dose of radiotherapy increased.
Several authors have investigated the time-response of cataract development in animal models exposed to low dose radiation released from high energy particles. The majority of the studies showed a linear time-response in cataract development to radiation exposures. The results were similar across different animal species. A time-response was evident for cataract severity by exposing animals to 90-180 reps (ca 0.9–1.8 Gy) cyclotron (Upton et al., 1956), 45-180 reps (ca 0.45-1.8 Gy) fission neutrons (Upton et al., 1956), 1.3-37.3 reps (ca 0.013-0.373 Gy) PO-B neutrons (Upton et al., 1956), 1-200 cGy 56Fe (Riley et al., 1991; Wu et al., 1994; Worgul et al., 1993; Worgul et al., 1995), 0.01-1 Gy 40Ar (Merriam et al., 1984) and 0.25-1.25 Gy protons (Cox et al., 1992; Cleary et al., 1972). The steepness of the linear response curve was greatly influenced by dose. Exposure to higher doses was likely to result in an immediate linear time-response in cataract prevalence, while an initial lag phase was present prior to entering the linear phase after exposures to relative low doses (Worgul et al., 1996; Worgul et al., 1993; Medvedovsky et al., 1994; Brenner et al., 1993). It is uncertain whether the results of some of these studies using low dose exposures would continue their linear increase to the 100% maximum over time, or if they would reach a plateau without attaining the 100% maximum. A longer post-irradiation time of observation would be required to determine this. A sigmoidal time-response curve for cataract severity was observed after radiation exposures within a range of 0.05-2 Gy 56Fe (Lett et al., 1986) and 0.25-1.00 Gy protons (Cleary et al., 1972). Merriam et al. (1984) demonstrated exposure to 0.01-0.25 Gy did not produce a significant effect on cataract severity until >40 week post-irradiation, while a significant effect appeared relatively earlier (at 10 week post-irradiation) after an exposure of 1 Gy 40Ar. McCarron et al. exposed different mouse species to 60Co γ-irradiation at doses of 0.5, 1, and 2 Gy, employing two dose rates (0.063 and 0.3 Gy min-1). Lens opacity was evaluated from 0-18 months post irradiation. The results indicate that with the passage of time, there is a gradual rise in lens opacity (McCarron et al., 2022).
Essentiality
Radiation exposure has been found to increase cataracts above background levels, studies using various radiation types demonstrate this relationship (Bateman et al., 1963; Cleary et al., 1972; Cox et l., 1983; Lett et al., 1986; Orake & Schull, 1990; Riley et al., 1991; Worgul et al., 1993; Jones et al., 2007; Kocer et al., 2007).

Uncertainties and inconsistencies:
Definition of cataracts and measurement methodology
Cataracts are synonymously associated with lens opacification, yet there was no consistency in how cataracts were defined between studies. Such inconsistency was also apparent in the use of different methodologies to measure cataracts across different studies (Hammer et al., 2013; NCRP, 2016). Many of the scoring systems used to measure opacification were subjective, making it difficult to compare the risks observed between different studies (Jacob et al., 2011; Hamada et al., 2014). Although opacification is a direct measurement for cataracts, visual impairment was suggested to be the ultimate endpoint for radiation-induced cataracts, namely vision-impairing cataracts (VIC) (NCRP, 2016). Studies using visual acuity to measure cataracts pose challenges as the test is not specific for cataracts, even though the measurement is an indicative test for the ultimate function of the lens.
Latency effect
The time lapse for detection of cataracts varies roughly inversely with dose. The risk for cataracts caused by low doses of high energy particles may be underestimated in many studies due to length of the observation period used. More cataract development might have been seen with longer periods of observation. The extended latency period for cataract development posed challenges in the determination of causality, given the additional and complex confounding factors associated with aging (Ainsbury et al., 2021; Sakashita et al, 2019; Dauer et al., 2017). Whether opacification remains constant or progresses depends (in part, at least) on the level of radiation dose received; whether minor opacifications will transition to major visual impairments is also not entirely certain (Hamada et al., 2014; Shore et al., 2016; Hamada 2017; Hamada et al., 2020; Ainsbury et al., 2021).
Partial lens irradiation
There is evidence that non-irradiated sections of a lens can develop opacities following the irradiated sections receiving a dose of 10 or 50 mGy of X-rays. The irradiated section of the lens has a reduced number of opacities compared to lenses that were fully irradiated by the same dose, indicating a protective effect by the non-irradiated section (Worgul et al. 2005b). A second study found that opacities of partially irradiated lens are not long lasting and do not worsen over time into cataracts (Leinfelder & Riley, 1956). This suggests that some radiation-induced opacities are unable to manifest into cataracts, despite the deposition of energy initiating the relationship (Hamada & Fujimichi, 2015).
Challenged study
A study by Lehmann et al., 2016, showed cataracts in approximately 70% of voles from within contaminated Chernobyl zones. The study identified a positive relationship between cataracts and radiation doses of 20 – 80,000 µSv. However, the work is disputed as these cataracts detected may be due to the conditions under which the voles were preserved rather than radiation exposure (Smith et al., 2020; Laskowski et al., 2022). Furthermore, other studies did not find higher cataract rates when compared to non-exposed voles captured in the same geographical area as those in the Lehmann study (Williams, 2019).
Stochastic vs. Deterministic Effects
The overall consensus is that cataract risk increases with radiation dose as a stochastic effect due to the linkage of cataracts to genotoxic effects (Seals et al., 2016). This is reinforced through cataract occurrence in animals with genetic mutations relating to DNA repair and cell division; the stochasticity is apparent because damage to singular cells is transmitted to successive cells, resulting in cataract formation (Seals et al., 2016). However, there is also controversy on whether there is a threshold dose below which tissue reactions (deterministic effects) do not occur (Thome et al., 2018; Hamada, 2023).

Known modulating factors:
Modulating Factor (MF) | MF Specification | Effect(s) on the KER | Reference(s)
Exposure regime | Fractionated dose exposures of high charge and low LET radiation types | Fractionated exposures of high charge particles were either effective at causing cataracts or made no difference compared with acute exposures. Results were demonstrated using 40Ar, 12C, neutrons, and 56Fe. These results were found to be in contrast to those produced with low-LET radiation, where fractionation exposures produced a tissue-sparing effect in cataract development. | Worgul et al., 1989; Ainsworth 1986; Worgul et al., 1996; Bateman et al., 1963; Worgul et al., 1993; Medvedovsky et al., 1994; Abdelkawi, 2012; Hamada, 2017
Sex | Females and estrogen treated rats | Females among the atomic bomb survivors had a higher odds ratio of developing cataracts than males. Investigation following the radiation exposure from the Chernobyl nuclear plant also found a positive dose-response in female voles. Upon estrogen treatment, 56Fe-exposed rats had a higher and earlier onset cataract incidence than untreated animals of both sexes. 56Fe-exposed rats treated with estrogen also had a higher and earlier onset cataract incidence than ovariectomized females without the treatment under the same exposure. | Choshi et al., 1983; Dynlacht et al., 2006; Nakashima et al., 2006; Chodick et al., 2008; Bigsby et al., 2009; Garrett et al., 2020; Henderson et al., 2010; Dynlacht et al., 2011; Azizova et al., 2018; Little et al., 2018; Azizova et al., 2019
Sex | Males | Contrary to the row above, males have also been found to have increased cataract incidence compared to females. | Henderson et al., 2009; Pawliczek et al., 2021
Age | People below 20 (& 70) years of age | Exposure to radiation at a younger age appeared to increase the risk of developing cataracts, compared to similar exposures in older individuals. Epidemiological studies showed that the risk of developing cataracts was highly significant for those younger than 70 years of age, particularly those under 20 years of age, following exposure to the radiation released from an atomic bomb. Adults over 20 years old are less sensitive to radiation. The estimated latency period for the onset radiation-induced cataracts at five years. However, the onset time became smaller and less dose-dependent as age at exposure increased. The incidence of age-related cataracts increased at age over 50 years and became indistinguishable from radiation-induced cataracts. Results in an animal study were consistent with the results from human trials. | Choshi et al., 1983; Nakashima et al., 2006; Neriishi et al., 2012; Sakashita et al., 2019; Cox et al., 1983
Genetics | Genes ATM, BRCA1, Ptch1, p53, Ercc2 and RAD9 | Individuals who are sensitive to radiation exposure are likely to have mutations in genes associated with DNA repair. Several studies have observed early onset radiation-induced cataracts in Atm-deficient animals. See Hamada & Fujimichi (2015) for a more in-depth list of genotypes potentially increasing the risk of cataracts. | Worgul et al., 2002; Worgul et al., 2005a; Hall et al., 2006. Kleiman et al., 2007; Blakely et al., 2010; De Stefano et al., 2014; De Stefano et al., 2016; McCarron et al., 2021; Worgul et al., 2002; Hamada & Fujimichi, 2015; Barnard & Hamada, 2022; McCarron et al., 2022; Tanno et al., 2022
Body Mass | BMI > or < “normal” range of 18.5-24.9 kg/m2 | The BMI group most at risk to cataracts following irradiation is those with a BMI above or equal to 30 kg/m2 (Hazard ratio (HR) of 1.26 compared to “normal” BMI of 18.5-24.9 kg/m2). Other BMI cohorts also have elevated risk compared to the “normal” group; 0-18.4 kg/m2 people have an HR of 1.10 and 25-29.9 kg/m2 have an HR of 1.08. | Little et al., 2018
Pre-existing Conditions | Diabetes | Individuals with diabetes are 2.18x more likely to develop cataracts following occupational radiation exposure than those without the condition. | Little et al., 2018
Substance Use | History of cigarette use | People with a history of cigarette use have a higher risk of developing cataracts following occupational radiation exposure than people who have never smoked. Former smokers have an HR of 1.04 compared to non-smokers, which is still less than current smokers’ HR of 1.18. | Little et al., 2018
Race | White People | White people have an elevated risk of developing radiation-induced cataracts (HR of 1) compared to Black or Other racial groups (HRs of 0.82 and 0.74). | Little et al., 2018
Chemical modulators | Nigella sativa oil (NSO), zinc, L-carnitine, thymoquinone (TG), WR-77913, and propolis | Supplementation with antioxidants, particularly NSO, has led to decreased cataract formation following radiation-exposure. Other radioprotective agents, such as WR-77913, have led to similar results. | Menard et al., 1986; Taysi et al., 2022

Quantitative understanding:
The following tables provide representative examples of the relationship, unless otherwise indicated, all data is significantly significant.
Dose Concordance
Reference | Experiment Description | Result
Chylack et al., 2009 | In vivo, mixed sex humans exposed to median dose 12.9 mSv from UVF and space travel with LOCSIII grading of lens opacities. | Astronauts exposed to various doses of radiation from 0 to ~200 mSv showed a general trend of exposure to higher doses leading to the largest posterior subcapsular opacity. The odds ratio for increased risk of high opacity was 2.23 for astronauts exposed to higher space radiation doses.
Chylack et al., 2012 | In vivo, mixed sex humans exposed to median dose of 12.9 mSv from space travel with % opaque area measuring opacity severity. | In astronauts exposed to doses from ~10-275 mSv, the progression rate of cortical opacification was estimated to be (0.25 ± 0.13) % lens area/Sv/year.
Rafnsson et al., 2005 | In vivo, male humans exposed to 1-48 mSv from space travel with the World Health Organization simplified grading system to measure cataracts. | Humans exposed to radiation from 1-48 mSv showed a greater risk of cataracts at higher doses. Compared to the unexposed group, the odds ratio of nuclear cataract risk was 2.48-2.82 for pilots exposed to cosmic radiation of 1-21 mSv. Those who had the most exposure (22-48 mSv) had the highest odds ratio of 4.19.
Cucinotta et al., 2001 | In vivo, mixed sex humans exposed to 0.2-91 mSv radiation from space travel with slit lamp microscopy to grade lens opacification. | Astronauts exposed to radiation from 0.2-91 mSv showed that the probability of developing any type of cataracts in astronauts exposed to high dose radiation (>8 mSv) was up to ~2.5-fold higher than those exposed to low dose radiation (<8 mSv). In comparison, the same study showed the probability of developing non-trace cataracts (loss of vision) can increase up to 3-fold due to space radiation.
Jones et al., 2007 | In vivo, male humans exposed to space with slit lamp microscopy to grade opacity severity. | At the age of 70, the prevalence of cataracts in astronauts exposed to high doses was 1.2-fold higher than that seen in astronauts exposed to low doses, 2.8-fold higher than that seen in commercial pilots, and 8.5-fold higher than that seen in healthy US males.
Minamoto et al., 2004 | In vivo, mixed sex humans exposed to atomic bomb irradiation at doses of 0.005-3 Sv with slit lamp and LOCSII grading of opacification. | Humans exposed to doses of 0.005-3 Sv after an atomic bomb showed a gradual increase in the odds ratio for posterior subcapsular opacities (indicative of cataract risk) with the maximum dose displaying a 3x increase compared to control.
Nakashima et al., 2006 | In vivo, mixed sex humans exposed to 0.005-4 Gy of radiation from an atomic bomb with LOCSII grading of opacities. | Atomic bomb survivors exposed to doses of 0.005-4 Gy showed an increased risk of cataracts at higher doses. The odds ratio for cataract development increased from 1 to 3-4 with increasing radiation doses up to 4 Gy.
Nefzger et al., 1969 | In vivo, mixed sex humans exposed to 0-2 Gy of irradiation from an atomic bomb with slit lamp examination to determine level of opacification. | Atomic bomb survivors exposed to doses of 0-2 Gy showed an increased risk of cataracts at higher doses. Individuals exposed to higher dose (>0.2 Gy) and lower dose (<0.2 Gy) radiation had ~28% and ~7% increases in cataract incidence, respectively, compared to those not exposed.
Choshi et al., 1983 | In vivo, mixed sex humans exposed to 0-1.00+ Gy irradiation from an atomic bomb with slit lamp examination for lens opacities. | Atomic bomb survivors exposed to doses of 0 to over 1 Gy showed an increased risk of cataracts at higher doses. The prevalence of cataracts was increased by ~5-10 percentage points for individuals exposed to >1.00 Gy, compared to those exposed to 0.01-0.99 Gy.
Otake & Schull, 1990 | In vivo, humans exposed to up to 6 Gy of irradiation from an atomic bomb with slit lamp biomicroscopy observation of opacities. | Atomic bomb survivors exposed to doses of <0.01-6 Gy showed an increased risk of cataracts at higher doses. One percent of individuals developed cataracts after exposure to <0.01 Gy. This prevalence increased to 42.3% for individuals exposed to 4-5.99 Gy.
Worgul et al., 2007 | In vivo, mixed sex humans exposed to up to 1000 mGy of radiation from Chernobyl with modified Merriam-Focht opacity grading. | Humans exposed to Chernobyl radiation from <100-1000 mGy showed increased cataracts risk at increasing doses, increasing from 1 with low doses (<100 mGy) to 1.77 when exposed to greater than 800 mGy.
Little et al., 2018 | In vivo, 67,246 mixed sex US radiologic technologists who held a certification during at least two years from 1926 to 1982 completed four questionnaires over the course of 31 years to determine information on their cataract history as well as potential modulating factors. | Radiologic technologists occupationally exposed to <10.0 - 499.9 mGy showed a gradual increase in hazard ratios for cataract risk, eventually increasing to 1.76x control at the maximum dose.
Hall et al., 1999 | In vivo, mixed sex human children were exposed to β, γ or X-rays with a mean dose of 0.4 Gy with a range of 0 – 8.4 Gy, and an average dose rate of 0.13 Gy/h, given over an average of 2.1 treatments. Cataracts were measured using LOCS I. | Children who received a dose to the lens of 1 Gy were 35% more likely to develop a cortical opacity (95% confidence interval (CI) 1.07-1.69, LOCS ≥ 1.0), and 50% more likely to develop a posterior subcapsular opacity than unexposed children (95% CI 1.10-2.05, LOCS ≥ 1.0).
Neriishi et al., 2012 | In vivo, Japanese atomic bomb survivors that were exposed to a mean dose of 0.50 Gy with a range of 0.0 – 5.14 Gy, the mean age at exposure was 20.4 years. Cataracts were measured based on surgical removal. | Atomic bomb survivors demonstrated that the incidence of cataracts increased as the dose increased. The estimated excess cases were 33 per 10,000 people/year/Gy.
Chodick et al., 2016 | In vivo, mixed sex childhood cancer survivors were exposed to a mean dose of 2.2 Gy with a range of 0 – 66 Gy during radiotherapy. After an average of 21.4 years post-exposure, their cataract history was measured via questionnaire. | In childhood cancer survivors exposed to 0-66 Gy radiation there was a linear dose-response relationship between lens dose and cataracts (excess odds ratio per Gy = 0.92; 95% CI 0.65-1.20). Furthermore, doses greater than 0.5 Gy had an increased odds ratio (OR) compared to doses less than 0.5 Gy (OR = 2.2; 95% CI 1.3-3.7).
Su et al., 2020 | In vivo, mixed sex humans ≥45 years that were exposed to a cumulative lens dose of 189.5 ± 36.5 mGy and range of 0.0221 – 0.3104 Gy, after residing in a high natural background radiation area in Yangjian City, had the presence of cataracts determined using the LOCS III system. | In humans exposed to high background radiation, the estimated dose threshold for cortical opacities was 140 mGy (90% CI 110-160 mGy). Furthermore, the odds ratios for cortical, nuclear, and posterior subcapsular opacities at 100 mGy were 1.26 (95% CI 1.00-1.60), 0.81 (95 CI 0.64-1.01), and 1.73 (95% CI 1.05-285).
Yamada et al. 2004 | In vivo, mixed sex atomic bomb survivors exposed to 0-3+ Sv of radiation with cataractogenesis determined by biennial health examinations. | In atomic bomb survivors, there was a positive linear dose-response relationship (risk ratio of 1.06 at 1 Sv, P=0.026) between radiation dose and cataracts. However, there was only a significant relationship between the two KEs for those under 60 years of age (risk ratio of 1.16 at 1 Sv, P=0.009).
Jacobson, 2005 | In vivo, mixed sex retired radiation workers (median age of 76) with transuranic body burdens from three DOE-supported installations received a lifetime occupational exposure to actinide (0-600 mSv) with ophthalmologist-reported diagnoses of cataracts. | The authors predicted an increase in the odds ratio for posterior subcapsular cataracts in radiation workers exposed to 0-600 mSv of 40.5% per additional 100 mSv (logistic regression coefficient of 0.0034 ± 0.0016 mSv-1. Furthermore, workers with lifetime doses over 201 mSv were significantly more likely to develop posterior subcapsular cataract compared to those with lifetime doses under 201 mSv.
Bateman et al., 1963 | In vivo, female mice received partial-body exposure to 0.01-0.30 Gy of neutrons (0.43 Mev, no dose rate available) or 0.5-9.75 Gy of X-rays with opacification graded based on % of area covered. | In mice, lens opacification increased as the dose of neutron irradiation increased. For example, after 26 weeks post-irradiation with 1.8 MeV neutrons, 0.01 Gy resulted in a 2x increase to lens opacity, while 0.3 Gy resulted in an 11x increase to lens opacity. Identical trends were observed using 0.43 MeV neutrons (0.01-0.3 Gy) and 250 kVp X-rays (0.5-3.5 Gy).
Worgul et al., 1993 | In vivo, rats received head-only exposure to 1-50 cGy iron ions with Merriam-Focht scoring of opacities. | In rats exposed to 56Fe at 450 MeV/amu, the cumulative cataract rate increased ~2-fold when the dose increased from 2 to 5 cGy. The rate further increased 4-fold following an exposure to 25 cGy.
Brenner et al., 1993 | In vivo, rats received head-only exposure to 0.01, 0.02, 0.05, 0.25, 0.5 Gy of iron ions with slit lamp and Merriam-Focht scoring of cataracts. | In rats exposed to 56Fe at 450 MeV/amu, the cumulative cataract rate increased 3x in a log-log plot when the dose increased from 0.01 to 0.02 Gy. A similar increase was observed between 0.02 and 0.04 Gy. The 56Fe had LET of 192 keV/um.
Cox et al., 1983; Ainsworth et al., 1981 | In vivo, mice received whole-body exposure to 0.05-0.9 Gy heavy ions with opacification grading based on % of area affected. The dose rate was 0.5-2 Gy/min. 40Ar with 570 MeV/amu had a LET of 100 keV/um. 20Ne with 425 MeV/amu had a LET of 30 keV/um. 12C with 400 MeV/amu had a LET of 10 keV/um. | Cox et al. (1983) showed that in mice exposed to 0.05-0.9 Gy of 40Ar, 20Ne, and 12C, higher doses resulted in relatively more severe cataracts, with a maximum opacity score of ~2.6 at 0.9 Gy. The opacity score in the control was ~0. There was a relatively larger difference in severity between 0.05 and 0.9 Gy for the 40Ar exposure than for the 20Ne, with less still for 12C. Ainsworth et al. (1981) conducted similar experiments showing similar data but using 20Ne with 470 MeV/amu.
Fedorenko et al., 1995 | In vivo, mixed sex mice received either head-only or whole-body exposure to 0.03-4 Gy of heavy ions and 1-6 Gy of protons with electrophtalmoscope and opacification grading. The 4He with 5 GeV/nucleon had a LET of 0.82 keV/um, and was administered at a dose rate of 1.5 cGy/sec. The 12C with 300 MeV/nucleon had an LET of 12 keV/um, and was administered at a dose rate of 0.004 cGy/sec. The protons with 645 MeV were administered at a dose rate of 6.3 cGy/sec and had an LET of 0.25 keV/um. The protons with 9 GeV were administered at a dose rate of 2 cGy/sec and had a LET of 0.23 keV/um. | Mice exposed to 0.5 Gy vs. 2 Gy of 4He showed a nearly 60% increase in cataract prevalence. Prevalence also increased with increased post-irradiation time. Exposure to 0.5 Gy of 12C resulted in an ~50% increase in cataract prevalence compared to exposure to 0.03 Gy. Mice exposed to 1 Gy vs 4 Gy of 9 GeV protons showed a 30% increase in cataract prevalence, while mice exposed to the same doses of 645 MeV protons showed a 65% increase in cataract prevalence.
Rastegar et al., 2002 | In vivo, human lenses exposed to 2-373 days in space with digital Scheimpflug imaging to determine opacification. | Aged from 40 to 70 years old, cataract severity increased ~4-fold for astronauts compared to ~1.3-fold for the non-astronaut reference group of the same age range who received negligible doses of radiation.
Riley et al., 1991 | In vivo, male rats received head-only exposure to 0, 0.1, 0.5, 1, 2 Gy of 56Fe with subjective opacification grading. The 56Fe had an energy of 600 MeV/A and an LET of 190 keV/µm. | In rats exposed to 0.1-2 Gy of 56Fe, the cataracts severity increased with increasing doses, with 2 Gy resulting in stage 3.5 cataracts while lower doses resulting in stage 3 or less.
Wu et al., 1994 | In vivo, rat lenses exposed to 25-50 cGy of 56Fe with Merriam-Focht scoring of opacification. The 56Fe had an energy of 450 keV/amu. | In rats irradiated immediately with 25 and 50 cGy from 56Fe, cataracts had reached stage 2 and 2.5, respectively.
Lett et al., 1986; Cox et al., 1992 | In vivo, rabbit lenses exposed to 0.05, 0.1, 0.25, 0.5, 0.75, 1, 2, 3, 4 Gy of 56Fe with slit lamp microscopy and opacification grading. The 56Fe had an LET of 223 keV/µm. | In rabbits irradiated with 0.5~2 Gy 56Fe, 2 Gy resulted in stage 1 cataracts, while lower doses resulted in stage <1. The study was continued by Cox et al. (1992). Six years post-irradiation, these authors found the rabbits that had been exposed to 1 Gy showed a slight increase to stage >1 cataract severity, while rabbits exposed to 0.5 Gy remained at stage <1.